A biochemical reaction

Equation:
3alpha,7alpha-Dihydroxy-5beta-cholestan-26-al + NAD+ + H2O <=> 3alpha,7alpha-Dihydroxy-5beta-cholestanate + NADH + H+

Compounds:
* H2O (C00001, H2O)
* NAD+ (C00003, C21H28N7O14P2)
* NADH (C00004, C21H29N7O14P2)
* H+ (C00080, H)
* 3alpha,7alpha-Dihydroxy-5beta-cholestanate (C04554, C27H46O4)
* 3alpha,7alpha-Dihydroxy-5beta-cholestan-26-al (C05445, C27H46O3)

Substrate-product pairs:
* NAD+ / NADH (RC00001)
* 3alpha,7alpha-Dihydroxy-5beta-cholestanate / 3alpha,7alpha-Dihydroxy-5beta-cholestan-26-al (RC00242)

This reaction is 3alpha,7alpha-dihydroxy-5beta-cholestan-26-al:NAD+ oxidoreductase.
KEGG reaction R04506

Enzymes:
* aldehyde dehydrogenase (NAD+) (EC 1.2.1.3)

Orthologs:
* aldehyde dehydrogenase (NAD+) (ALDH, K00128): human ALDH2, ALDH1B1, ALDH3A2; budding yeast ALD5, HFD1, ALD3, ALD2, ALD4, ALD6; Arabidopsis ALDH2B7, ALDH3H1, ALDH2B4, ALDH22A1, ALDH3I1, ALDH3F1
* aldehyde dehydrogenase family 9 member A1 (ALDH9A1, K00149): human ALDH9A1
* aldehyde dehydrogenase family 7 member A1 (ALDH7A1, K14085): human ALDH7A1; Arabidopsis ALDH7B4
